Paper: PMC7700586
Pathway figure: Shunt-Induced Hepatic Encephalopathy in TIPS: Current Approaches and Clinical Challenges
